EC 1.3.1.38: trans-2-enoyl-CoA reductase (NADPH) (BRENDA)
Reaction: acyl-CoA + NADP+ = trans-2,3-dehydroacyl-CoA + NADPH + H+
Class: Oxidoreductases > Acting on the CH-CH group of donors > With NAD+ or NADP+ as acceptor
Synonyms: 2-trans enoyl-ACP(CoA) reductase, ECR, EgTER1, enoyl reductase, InhA, MECR, MECR-1, mitochondrial 2-trans-enoyl-CoA/ACP reductase, mitochondrial 2-trans-enoyl-thioester reductase, NADPH-dependent trans-2-enoyl-CoA reductase, reductase, trans-enoyl coenzyme A, TER, trans-2-enoyl-CoA reductase, trans-2-enoyl-CoA reductase (NADPH)
KEGG pathways: Fatty acid biosynthesis; Fatty acid elongation
BRENDA pathways: lipid metabolism; palmitate biosynthesis
MetaCyc pathways: palmitate biosynthesis II (type II fatty acid synthase); phytol degradation; sphingosine and sphingosine-1-phosphate metabolism; streptorubin B biosynthesis

Nishimaki, T.; Yamanaka, H.; Mizugaki, M. Studies on the metabolism of unsaturated fatty acids. XIV. Purification and properties of NADPH-dependent trans-2-enoyl-CoA reductase of Escherichia coli K-12 (1984), J. Biochem., 95, 1315-1321.
Organisms: Escherichia coli
Protein: K12
Natural substrates and products: trans-2-hexenoyl-CoA + NADPH + H+ -> hexanoyl-CoA + NADP+; trans-2-octenoyl-CoA + NADPH + H+ -> octanoyl-CoA + NADP+
Substrates and products: crotonyl-CoA + NADPH -> butanoyl-CoA + NADP+; activity decreases with increasing chain length of substrates; trans-2-decenoyl-CoA + NADPH -> decanoyl-CoA + NADP+; trans-2-dodecenoyl-CoA <=> ?; trans-2-hexenoyl-CoA + NADPH -> hexanoyl-CoA + NADP+; trans-2-octenoyl-CoA + NADPH -> octanoyl-CoA + NADP+
Cofactors: NADPH (specific for)
Activators (+): no flavoprotein
Inhibitors (-): 5,5'-dithiobis(2-nitrobenzoic acid) (i.e. DTNB, inhibition can be prevented by preincubation with NADPH, thus a SH-group is involved in cofactor binding); bovine serum albumin; decanoyl-CoA; lauroyl-CoA; not inhibitory: methylglyoxal; myristoyl-CoA; N-ethylmaleimide; NADP+; octanoyl-CoA; p-hydroxymercuribenzoate; palmitoleoyl-CoA; palmitoyl-CoA; Saturated CoA analogs; Triton X-100
Ki: 0.00054 mM for palmitoleoyl-CoA; 0.0025 mM for palmitoyl-CoA; 0.0092 mM for myristoyl-CoA; 0.045 mM for lauroyl-CoA; 0.063 mM for decanoyl-CoA; 0.198 mM for octanoyl-CoA
KM: 0.0037 mM for trans-2-dodecenoyl-CoA; 0.0049 mM for NADPH; 0.0071 mM for trans-2-decenoyl-CoA; 0.011 mM for trans-2-octenoyl-CoA; 0.048 mM for trans-2-hexenoyl-CoA; 0.072 mM for trans-2-crotonyl-CoA
Specific activity: 20 µmol/min/mg (purified enzyme)
Subunits: dimer (2 * 40000, SDS-PAGE)
Molecular weight: 40000 Da (2 * 40000, SDS-PAGE); 80000 Da (gel filtration)
Storage: -20°C, Tris-HCl buffer, pH 8.0, 10% v/v glycerol

Mizugaki, M.; Nishimaki, T.; Shiraishi, T.; Yamanaka, H. Studies on the metabolism of unsaturated fatty acids. VII. Separation and general properties of reduced nicotinamide adenine dinucleotide phosphate-dependent trans-2-enoyl-coenzyme A reductase from Escherichia coli K-12 (1982), Chem. Pharm. Bull., 30, 2503-2511.
Organisms: Escherichia coli
Protein: K12
Reaction and mechanism: acyl-CoA + NADP+ = trans-2,3-dehydroacyl-CoA + NADPH + H+ (inducible by growth on oleic acid)
Natural substrates and products: trans-2-hexenoyl-CoA + NADPH + H+ -> hexanoyl-CoA + NADP+; trans-2-octenoyl-CoA + NADPH + H+ -> octanoyl-CoA + NADP+
Substrates and products: no reduction of trans-2-tetradecenoyl-CoA; trans-2-hexenoyl-CoA + NADPH -> hexanoyl-CoA + NADP+; trans-2-octenoyl-CoA + NADPH -> octanoyl-CoA + NADP+
Cofactors: NADPH (specific for)
Inhibitors (-): Cu2+; iodoacetic acid; Zn2+, Fe3+, Mn2+, Mg2+, Ca2+, NH4+, Na+; N-ethylmaleimide; p-hydroxymercuribenzoate
Specific activity: 0.49 µmol/min/mg (partially purified enzyme)
pH optimum: 6-9
pH range: 6-9
pH stability: 7-8
Thermal stability: 40 °C (15 min, pH 6.0-8.0); 56 °C (10 min, pH 6.0, 50% inactivation but reactivation at pH 8.0); 60 °C (10 min, inactivation)
Storage: -20°C, pH 7.0; 0°C, pH 7.0, 1 mg per ml, 70% of activity remaining after 44 h
Purification: partial

Mizugaki, M.; Nishimaki, T.; Shiraishi, T.; Kawaguchi, A.; Okuda, S.; Yamanaka, H. Studies on the metabolism of unsaturated fatty acids. IX. Stereochemical studies of the reaction catalyzed by trans-2-enoyl-coenzyme A reductase of Escherichia coli (1982), J. Biochem., 92, 1649-1654.
Organisms: Escherichia coli
Protein: K12
Reaction and mechanism: acyl-CoA + NADP+ = trans-2,3-dehydroacyl-CoA + NADPH + H+ (mechanism: anti addition of hydrogen via a 2Re, 3Re attack on trans double bond)
Substrates and products: trans-2-octenoyl-CoA + NADPH -> octanoyl-CoA + NADP+
Cofactors: NADPH
Temperature optimum: 25 °C (assay at)
Purification: partial

Bernert, J.T.; Sprecher, H. An analysis of partial reactions in the overall chain elongation of saturated and unsaturated fatty acids by rat liver microsomes (1977), J. Biol. Chem., 252, 6736-6744.
Organisms: Rattus norvegicus
Protein: no information in the literature concerning reduction of cis-2-enoyl-CoA substrates, thus classification of rat enzyme according to EC 1.3.1.8 or EC 1.3.1.38 not yet possible
Substrates and products: NADPH-specific trans-enoyl-CoA reductases from rat liver miochondria and microsomes impossible to classify according to EC 1.3.1.8 or EC 1.3.1.38 because no cis-isomers of 2-enoyl-CoA have been tested as substrates
Localisation: microsome
Source tissue: liver

Bernert, J.T.; Sprecher, H. The isolation of acyl-CoA derivatives as products of partial reactions in the microsomal chain elongation of fatty acids (1979), Biochim. Biophys. Acta, 573, 436-442.
Organisms: Rattus norvegicus
Substrates and products: NADPH-specific trans-enoyl-CoA reductases from rat liver miochondria and microsomes impossible to classify according to EC 1.3.1.8 or EC 1.3.1.38 because no cis-isomers of 2-enoyl-CoA have been tested as substrates; products: (not stated)
Localisation: microsome
Source tissue: liver
Organism: no information in the literature concerning reduction of cis-2-enoyl-CoA substrates, thus classification of rat enzyme according to EC 1.3.1.8 or EC 1.3.1.38 not yet possible

Prasad, M.R.; Chiang, C.F.; Cook, L.; Cinti, D.L. Solubilization and purification of hepatic microsomal trans-2-enoyl-CoA reductase: evidence for the existence of a second long-chain enoyl-CoA reductase (1985), Arch. Biochem. Biophys., 237, 535-544.
Organisms: Rattus norvegicus
Protein: no information in the literature concerning reduction of cis-2-enoyl-CoA substrates, thus classification of rat enzyme according to EC 1.3.1.8 or EC 1.3.1.38 not yet possible
Substrates and products: NADPH-specific trans-enoyl-CoA reductases from rat liver miochondria and microsomes impossible to classify according to EC 1.3.1.8 or EC 1.3.1.38 because no cis-isomers of 2-enoyl-CoA have been tested as substrates
Localisation: microsome
Source tissue: liver

Nagi, M.N.; Prasad, M.R.; Cook, L.; Cinti, D. Biochemical properties of short- and long-chain rat liver microsomal trans-2-enoyl coenzyme A reductase (1983), Arch. Biochem. Biophys., 226, 50-64.
Organisms: Rattus norvegicus
Protein: no information in the literature concerning reduction of cis-2-enoyl-CoA substrates, thus classification of rat enzyme according to EC 1.3.1.8 or EC 1.3.1.38 not yet possible
Substrates and products: NADPH-specific trans-enoyl-CoA reductases from rat liver miochondria and microsomes impossible to classify according to EC 1.3.1.8 or EC 1.3.1.38 because no cis-isomers of 2-enoyl-CoA have been tested as substrates
Localisation: microsome
Source tissue: liver

Prasad, M.R.; Nagi, M.N.; Cook, L.; Cinti, D.L. Kinetic evidence for two separate trans-2-enoyl CoA reductases in rat hepatic microsomes: NADPH-specific short chain- and NAD(P)H-dependent long chain-reductase (1983), Biochem. Biophys. Res. Commun., 113, 659-665.
Organisms: Rattus norvegicus
Protein: no information in the literature concerning reduction of cis-2-enoyl-CoA substrates, thus classification of rat enzyme according to EC 1.3.1.8 or EC 1.3.1.38 not yet possible
Substrates and products: crotonyl-CoA + NADPH -> butanoyl-CoA + NADP+; NADPH-specific trans-enoyl-CoA reductases from rat liver miochondria and microsomes impossible to classify according to EC 1.3.1.8 or EC 1.3.1.38 because no cis-isomers of 2-enoyl-CoA have been tested as substrates; trans-2-hexenoyl-CoA + NADPH -> hexanoyl-CoA + NADP+
Cofactors: NADPH
Specific activity: 0.005 µmol/min/mg (substrate crotonyl-CoA); 0.05 µmol/min/mg (substrate trans-hexenoyl-CoA)
Localisation: microsome
Source tissue: liver
Temperature optimum: 37 °C (assay at)

Cinti, D.L.; Nagi, M.N.; Cook, L.; White, R.E. Evidence for a second microsomal trans-2-enoyl coenzyme A reductase in rat liver. NADPH-specific short chain reductase (1982), J. Biol. Chem., 257, 14333-14340.
Organisms: Rattus norvegicus
Protein: no information in the literature concerning reduction of cis-2-enoyl-CoA substrates, thus classification of rat enzyme according to EC 1.3.1.8 or EC 1.3.1.38 not yet possible
Natural substrates and products: crotonyl-CoA + NADPH -> butanoyl-CoA + NADP+ (i.e. trans-2-butenoyl-CoA)
Substrates and products: crotonyl-CoA + NADPH -> butanoyl-CoA + NADP+; NADPH-specific trans-enoyl-CoA reductases from rat liver miochondria and microsomes impossible to classify according to EC 1.3.1.8 or EC 1.3.1.38 because no cis-isomers of 2-enoyl-CoA have been tested as substrates; trans-2-hexenoyl-CoA + NADPH -> hexanoyl-CoA + NADP+
Cofactors: NADPH
Specific activity: 0.05 µmol/min/mg (substrate trans-hexenoyl-CoA); 0.065 µmol/min/mg (substrate trans-hexenoyl-CoA)
Localisation: microsome
Source tissue: liver

Nagi, M.N.; Cook, L.; Ghesquier, D.; Cinti, D.L. Site of inhibition of rat liver microsomal fatty acid chain elongation system by dec-2-ynoyl coenzyme A. Possible mechanism of inhibition (1986), J. Biol. Chem., 261, 13598-13605.
Organisms: Rattus norvegicus
Substrates and products: NADPH-specific trans-enoyl-CoA reductases from rat liver miochondria and microsomes impossible to classify according to EC 1.3.1.8 or EC 1.3.1.38 because no cis-isomers of 2-enoyl-CoA have been tested as substrates; products: (not stated)
Localisation: microsome
Source tissue: liver
Organism: no information in the literature concerning reduction of cis-2-enoyl-CoA substrates, thus classification of rat enzyme according to EC 1.3.1.8 or EC 1.3.1.38 not yet possible

Nagi, M.N.; Cook, L.; Laguna, J.C.; Cinti, D.L. Dual action of 2-decynoyl coenzyme A: inhibitor of hepatic mitochondrial trans-2-enoyl coenzyme A reductase and peroxisomal bifunctional protein and substrate for the mitochondrial beta-oxidation system (1988), Arch. Biochem. Biophys., 267, 1-12.
Organisms: Rattus norvegicus
Protein: no information in the literature concerning reduction of cis-2-enoyl-CoA substrates, thus classification of rat enzyme according to EC 1.3.1.8 or EC 1.3.1.38 not yet possible
Substrates and products: NADPH-specific trans-enoyl-CoA reductases from rat liver miochondria and microsomes impossible to classify according to EC 1.3.1.8 or EC 1.3.1.38 because no cis-isomers of 2-enoyl-CoA have been tested as substrates
Localisation: mitochondrion
Source tissue: liver

Laguna, J.C.; Nagi, M.; Cook, L.; Cinti, D.L. Action of Ebselen on rat hepatic microsomal enzyme-catalyzed fatty acid chain elongation, desaturation, and drug biotransformation (1989), Arch. Biochem. Biophys., 269, 272-283.
Organisms: Rattus norvegicus
Protein: no information in the literature concerning reduction of cis-2-enoyl-CoA substrates, thus classification of rat enzyme according to EC 1.3.1.8 or EC 1.3.1.38 not yet possible
Substrates and products: NADPH-specific trans-enoyl-CoA reductases from rat liver miochondria and microsomes impossible to classify according to EC 1.3.1.8 or EC 1.3.1.38 because no cis-isomers of 2-enoyl-CoA have been tested as substrates
Localisation: microsome
Source tissue: liver

Das, A.K.; Uhler, M.D.; Hajra, A.K. Molecular cloning and expression of mammalian peroxisomal trans-2-enoyl-coenzyme A reductase cDNAs (2000), J. Biol. Chem., 275, 24333-24340.
Organisms: Cavia porcellus, Homo sapiens, Mus musculus
Protein: PECR (Q9JIF5) (guinea pig) [Cavia porcellus]; PECR (Q9BY49) [Homo sapiens]; Pecr (Q99MZ7) [Mus musculus]
Natural substrates and products: key enzyme in fatty acid chain elongation pathway [Cavia porcellus]
Substrates and products: trans-2-decenoyl-CoA + NADPH -> decanoyl-CoA + NADP+ (highest activity with, native and recombinant enzyme) [Cavia porcellus]; trans-2-hexenoyl-CoA + NADPH -> hexanoyl-CoA + NADP+ (50% activity compared to that with trans-2-decenoyl-CoA, native and recombinant enzyme) [Cavia porcellus]; trans-2-octenoyl-CoA + NADPH -> octanoyl-CoA + NADP+ (50% activity compared to that with trans-2-decenoyl-CoA, native and recombinant enzyme) [Cavia porcellus]
Cofactors: NADPH [Homo sapiens, Mus musculus]; NADPH (specific for) [Cavia porcellus]
Inhibitors (-): N-ethylmaleimide (native and recombinant enzyme) [Cavia porcellus]
KM: 0.011 mM for trans-2-decenoyl-CoA [Cavia porcellus]; 0.018 mM for trans-2-decenoyl-CoA (recombinant enzyme) [Cavia porcellus]; 0.038 mM for NADPH [Cavia porcellus]; 0.053 mM for NADPH (recombinant enzyme) [Cavia porcellus]
Specific activity: 0.0752 µmol/min/mg (partially purified) [Cavia porcellus]; 0.346 µmol/min/mg (purified recombinant enzyme) [Cavia porcellus]
Localisation: peroxisome [Cavia porcellus]
Source tissue: kidney [Cavia porcellus]; liver [Homo sapiens, Cavia porcellus, Mus musculus]
Subunits: ? * 32500-40000, sequence determination and SDS-PAGE [Cavia porcellus]; ? * 32600, sequence determination [Mus musculus]; ? * 32300, sequence determination [Homo sapiens]
Molecular weight: 32300 Da (? * 32300, sequence determination) [Homo sapiens]; 32600 Da (? * 32600, sequence determination) [Mus musculus]
Temperature optimum: 37 °C (assay at) [Cavia porcellus]
Cloning: expression as His-tagged protein in Escherichia coli, sequence analysis [Cavia porcellus]
Purification: associated with peroxisomal acyldihydroxyacetone phosphate reductase [Cavia porcellus]; partial [Cavia porcellus]

Reynolds, K.A. Comparison of two unusual enoyl-CoA reductases in Streptomyces collinus (1993), J. Nat. Prod., 56, 175-185.
Organisms: Streptomyces collinus
Reaction and mechanism: acyl-CoA + NADP+ = trans-2,3-dehydroacyl-CoA + NADPH + H+ (stereospecificity of NADPH: pro-4S)
Substrates and products: crotonyl-CoA + NADPH -> butanoyl-CoA + NADP+
Cofactors: NADPH

Moon, Y.A.; Horton, J.D. Identification of two mammalian reductases involved in the two-carbon fatty acyl elongation cascade (2003), J. Biol. Chem., 278, 7335-7343.
Organisms: Homo sapiens, Mus musculus
Protein: Tecr (Q9CY27) [Mus musculus]
Substrates and products: trans-2,3-dehydrostearoyl-CoA + NADPH -> stearoyl-CoA + NADP+ [Homo sapiens, Mus musculus]
Cofactors: NADPH [Homo sapiens, Mus musculus]
Localisation: microsome [Homo sapiens, Mus musculus]
Source tissue: adrenal gland (TER mRNA) [Mus musculus]; brain (TER mRNA) [Homo sapiens, Mus musculus]; colon (TER mRNA) [Mus musculus]; duodenum (TER mRNA) [Mus musculus]; heart (TER mRNA) [Homo sapiens, Mus musculus]; ileum (TER mRNA) [Mus musculus]; jejunum (TER mRNA) [Mus musculus]; kidney (TER mRNA) [Homo sapiens, Mus musculus]; liver (TER mRNA) [Homo sapiens, Mus musculus]; lung (TER mRNA) [Homo sapiens, Mus musculus]; mammary gland (TER mRNA) [Mus musculus]; ovary (TER mRNA) [Mus musculus]; placenta (TER mRNA) [Homo sapiens, Mus musculus]; skeletal muscle (TER mRNA) [Homo sapiens, Mus musculus]; small intestine (TER mRNA) [Homo sapiens, Mus musculus]; spleen (TER mRNA) [Homo sapiens, Mus musculus]; testis (TER mRNA) [Mus musculus]
Cloning: cloning of cDNA [Mus musculus]; cloning of cDNA, expression of TER in HEK-293 cells [Homo sapiens]
Names used: TER [Homo sapiens, Mus musculus]

Poletto, S.S.; da Fonseca, I.O.; de Carvalho, L.P.; Basso, L.A.; Santos, D.S. Selection of an Escherichia coli host that expresses mutant forms of Mycobacterium tuberculosis 2-trans enoyl-ACP(CoA) reductase and 3-ketoacyl-ACP(CoA) reductase enzymes (2004), Protein Expr. Purif., 34, 118-125.
Organisms: Mycobacterium tuberculosis
Substrates and products: acyl-CoA + NADP+ -> trans-2,3-dehydroacyl-CoA + NADPH
Cofactors: NADP+
Variants: K165A (normal expression in Escherichia coli); K165Q (normal expression in Escherichia coli); Y158F (expression in Escherichia coli sub-population BL21(DE3)NH)
Names used: 2-trans enoyl-ACP(CoA) reductase; InhA

Gloerich, J.; Ruiter, J.P.; van den Brink, D.M.; Ofman, R.; Ferdinandusse, S.; Wanders, R.J. Peroxisomal trans-2-enoyl-CoA reductase is involved in phytol degradation (2006), FEBS Lett., 580, 2092-2096.
Organisms: Homo sapiens
Protein: expression in Escherichia coli fused to maltose-binding protein
Substrates and products: nervonyl-CoA + NADPH => tetracosanoyl-CoA + NADP+ (product: 1% of the activity with trans-phytenoyl-CoA); octa-2-enoyl-CoA + NADPH => octanoyl-CoA + NADP+; trans-phytenoyl-CoA + NADPH + H+ => phytanoyl-CoA + NADP+
Cofactors: NADP+
KM: 0.018 mM for trans-phytenoyl-CoA (37°C, pH 7.2); 0.106 mM for NADPH (37°C, pH 7.2)
Localisation: peroxisome
Subunits: x * 75000, calculated and SDs-PAGE of enzyme fused to maltose-binding protein
Molecular weight: 75000 Da (x * 75000, calculated and SDs-PAGE of enzyme fused to maltose-binding protein)
pH optimum: 7-7.5
Stability: stable for at least a month, when stored at -20°C in PBS containing 50% (v/v) glycerol
Names used: TER

Bell, A.F.; Stratton, C.F.; Zhang, X.; Novichenok, P.; Jaye, A.A.; Nair, P.A.; Parikh, S.; Rawat, R.; Tonge, P.J. Evidence from Raman spectroscopy that InhA, the mycobacterial enoyl reductase, modulates the conformation of the NADH cofactor to promote catalysis (2007), J. Am. Chem. Soc., 129, 6425-6431.
Organisms: Mycobacterium tuberculosis
Substrates and products: 2-dodecenoyl-acyl carrier protein + NADH -> dodecanoyl-acyl carrier protein + NAD+; 2-trans,4-trans-decadienoyl-CoA + NADPH + H+ -> (4E)-dec-4-enoyl-CoA + NADP+
Cofactors: NADH
KM: 0.00433 mM for 2-dodecenoyl-CoA (mutant enzyme F149A, at 25°C in 30 mM PIPES and 150 mM NaCl (pH 6.8)); 0.0054 mM for 2-dodecenoyl-CoA (wild type enzyme, at 25°C in 30 mM PIPES and 150 mM NaCl (pH 6.8)); 0.0152 mM for NADH (mutant enzyme F149A, at 25°C in 30 mM PIPES and 150 mM NaCl (pH 6.8)); 0.0352 mM for NADH (wild type enzyme, at 25°C in 30 mM PIPES and 150 mM NaCl (pH 6.8))
kcat: 0.11 s-1 for (4E)-dec-4-enoyl-CoA (mutant enzyme F149A, at 25°C in 30 mM PIPES and 150 mM NaCl (pH 6.8)); 3.17 s-1 for (4E)-dec-4-enoyl-CoA (wild type enzyme, at 25°C in 30 mM PIPES and 150 mM NaCl (pH 6.8))
Variants: F149A (the mutant is not able to optimally position the cofactor for hydride transfer, which correlates with the 30fold decrease in kcat)
Cloning: expressed in Escherichia coli BL21(DE3)pLysS cells
Names used: enoyl reductase; InhA

Song, W.Q.; Qin, Y.M.; Saito, M.; Shirai, T.; Pujol, F.M.; Kastaniotis, A.J.; Hiltunen, J.K.; Zhu, Y.X. Characterization of two cotton cDNAs encoding trans-2-enoyl-CoA reductase reveals a putative novel NADPH-binding motif (2009), J. Exp. Bot., 60, 1839-1848.
Organisms: Gossypium hirsutum
Protein: ECR1 (A9XUG7), ECR2 (A9XUG8) (ECR1 (A9XUG7): isoform ECR1; ECR2 (A9XUG8): isoform ECR2)
Cofactors: NADPH (the G(5X)IPXG motif represents a putative NADPH binding motif located in a loop between transmembrane domains 4 and 5)
Expression: up-regulated (expression is up-regulated during cotton fibre elongation)
Variants: G225A (upon expression in Saccharomyces cerevisiae tsc13DELTA mutant significant accumulation of fatty acids C22:0, C20:0, C18:0, C18-OH, and especially C16-OH is detected); G227A (similar to wild-type); G228A (similar to wild-type); G234A (upon expression in Saccharomyces cerevisiae tsc13DELTA mutant significant accumulation of fatty acids C22:0, C20:0, C18:0, C18-OH, and especially C16-OH is detected); I231A (upon expression in Saccharomyces cerevisiae tsc13DELTA mutant significant accumulation of fatty acids C22:0, C20:0, C18:0, C18-OH, and especially C16-OH is detected); enzyme is able to rescue the growth of the Saccharomyces cerevisiae tsc13DELTA mutant; P232A (upon expression in Saccharomyces cerevisiae tsc13DELTA mutant significant accumulation of fatty acids C22:0, C20:0, C18:0, C18-OH, and especially C16-OH is detected); Q230A (similar to wild-type); R233A (similar to wild-type); S226A (similar to wild-type); Y229A (similar to wild-type)

Gurvitz, A. A C. elegans model for mitochondrial fatty acid synthase II: the longevity-associated gene W09H1.5/mecr-1 encodes a 2-trans-enoyl-thioester reductase (2009), PLoS ONE, 4, e7791.
Organisms: Caenorhabditis elegans
Protein: W09H1.5 (O45903), mecr-2 (Q9XXC8)
Substrates and products: 2-trans-hexenoyl-CoA + NADPH -> ?
Specific activity: 0.2 µmol/min/mg (mutant cells over-expressiong MECR-1); 3.21 µmol/min/mg (cells overexpressing native Etr1p)
Function: malfunction (knockdown of MECR-1 resulted in life span extension)
Localisation: mitochondrion; soluble
Variants: knockdown of MECR-1 resulted in life span extension
Cloning: expression in Saccharomyces cerevisiae DELTA etr1 cells
Names used: MECR-1; mitochondrial 2-trans-enoyl-CoA/ACP reductase; mitochondrial 2-trans-enoyl-thioester reductase

Fu, S.F.; Tsai, T.M.; Chen, Y.R.; Liu, C.P.; Haiso, L.J.; Syue, L.H.; Yeh, H.H.; Huang, H.J. Characterization of the early response of the orchid, Phalaenopsis amabilis, to Erwinia chrysanthemi infection using expression profiling (2012), Physiol. Plant., 145, 406-425.
Organisms: Phalaenopsis amabilis
Function: malfunction (functional analysis of PaECR1 is conducted by virus-induced gene silencing to knock down the gene expression in Phalaenopsis amabilis. The PaECR1-silenced plants are more susceptible to Erwinia chrysanthemi infection, implying potential roles for very long chain fatty acids in the pathogenesis); physiological function (up-regulated expression upon Erwinia chrysanthemi infection)
Expression: up-regulated (trans-2-enoyl-CoA reductase is one of the most abundant transcripts in the Erwinia chrysanthemi-induced EST library)
Source tissue: leaf
Cloning: cloned and expressed in Escherichia coli
Names used: ECR; trans-2-enoyl-CoA reductase

Kim, D.G.; Yoo, J.C.; Kim, E.; Lee, Y.S.; Yarishkin, O.V.; Lee, D.Y.; Lee, K.H.; Hong, S.G.; Hwang, E.M.; Park, J.Y. A novel cytosolic isoform of mitochondrial trans-2-enoyl-CoA reductase enhances peroxisome proliferator-activated receptor alpha activity (2014), Endocrinol. Metab. (Seoul), 29, 185-194.
Organisms: Rattus norvegicus
Natural substrates and products: trans-2,3-dehydroacyl-CoA + NADPH + H+ -> acyl-CoA + NADP+
Substrates and products: the enzyme directly binds with and enhances peroxisome proliferator-activated receptor alpha activity
Cofactors: NADPH
Localisation: cytosol; mitochondrion; nucleus
Cloning: expressed in HeLa cells
Names used: MECR; trans-2-enoyl-CoA reductase (NADPH)

Abe, K.; Ohno, Y.; Sassa, T.; Taguchi, R.; Caliskan, M.; Ober, C.; Kihara, A. Mutation for nonsyndromic mental retardation in the trans-2-enoyl-CoA reductase TER gene involved in fatty acid elongation impairs the enzyme activity and stability, leading to change in sphingolipid profile (2013), J. Biol. Chem., 288, 36741-36749.
Organisms: Homo sapiens
Natural substrates and products: trans-2-enoyl-CoA + NADPH + H+ -> acyl-CoA + NADP+
Cofactors: NADPH
Source tissue: HEK-293T cell; HeLa cell
Variants: P182L (the mutant exhibits lower trans-2-enoyl-CoA reductase activity as compared with the wild type enzyme)
Cloning: expressed in Saccharomyces cerevisiae
Names used: NADPH-dependent trans-2-enoyl-CoA reductase; TER

Wakashima, T.; Abe, K.; Kihara, A. Dual functions of the trans-2-enoyl-CoA reductase TER in the sphingosine 1-phosphate metabolic pathway and in fatty acid elongation (2014), J. Biol. Chem., 289, 24736-24748.
Organisms: Homo sapiens
Substrates and products: trans-2-hexadecenoyl-CoA + NADPH + H+ -> palmitoyl-CoA + NADP+
Cofactors: NADPH
Function: metabolism (the enzyme is involved in both the production of very long-chain fatty acids for sphingolipid synthesis and the degradation of sphingosine in sphingolipids through the sphingosine 1-phosphate metabolic pathway)
Localisation: membrane
Source tissue: liver
Names used: TER

Tomiyama, T.; Goto, K.; Tanaka, Y.; Maruta, T.; Ogawa, T.; Sawa, Y.; Ito, T.; Ishikawa, T. A major isoform of mitochondrial trans-2-enoyl-CoA reductase is dispensable for wax ester production in Euglena gracilis under anaerobic conditions (2019), PLoS ONE, 14, e0210755 .
Organisms: Euglena gracilis
Protein: TER (Q5EU90)
Function: physiological function (the enzyme (EgTER1) is involved in the greening process. It is dispensable for wax ester production under anaerobic conditions)
Names used: EgTER1